Automatic matches of the figure's words to Homo sapiens gene names (unchecked): NF2, PDK1, RHOA, MST1, SAV1, LATS1, LATS2, CDH1, TBX5

Caption: A schematic representation of mammalian Hippo signaling. The core components of the Hippo pathway in mammals consist of Mst1/2, Lats1/2, Salvador (Sav1) and Mob1. Active Lats1/2 phosphorylates and inhibits Yap/TAZ. Yap phosphorylation on Serine 127 results in 14-3-3 binding and cytosolic retention (right side) while Serine 381 phosphorylation leads to proteosomal degradation (left side). Nuclear Yap/TAZ regulate gene expression resulting in proliferation, growth and survival. Yap/TAZ association with several identified transcription factors is shown. Arrows and blunt lines indicate activation and inhibition, respectively.
Paper: The hippo signaling pathway: implications for heart regeneration and disease. Dominic P Del Re. Clin Transl Med. 2014;3:27. PMC4884045, Figure 1
Pathway figure: Mammalian Hippo signaling
